Transcription factor: trx (trithorax) (part 1 of 2)
Species: Drosophila melanogaster
Database: DroID transcription factor to gene interactions

Targets from modENCODE-24-JAN-11 (6919):
128up, 14-3-3epsilon, 14-3-3zeta, 140up, 4E-T, 5PtaseI, a, a6, AANATL4, AANATL7, Aasdh, Aatf, aay, ab, ABCB7, Abcd1, Abcd3, abd-A, Abi, Abl, abo, Abp1, abs, Ac76E, Ac78C,
Acadvl, Acat1, Acat2, Acbp1, AcCoAS, Ace, Acer, Acf, achi, Ack, Ack-like, Acn, ACOX1, Acox3, Acox57D-p, Acph-1, Acsl, Act42A, Act5C, Actn, ACXD, Acyp2, Ada, Ada1-1, Ada1-2,
Ada2b, Ada3, Adar, Adat1, Adck1, Adck5, ADD1, Adgf-A, Adgf-A2, AdipoR, Adk2, Adk3, adp, Adsl, Adss, Aduk, Aef1, aft, Afti, ago, AGO1, AGO2, Agpat1, Agpat2, Agpat3,
Agpat4, agt, Agxt, Ahcy, AhcyL1, AIF, AIMP1, AIMP2, AIMP3, Ak2, Ak3, Ak6, Akap200, AkhR, akirin, Akr1B, Akt, Aladin, AlaRS, AlaRS-m, Alas, alc, Ald1, Aldh, Aldh-III,
Alg1, Alg10, Alg11, Alg12, Alg13, Alg14, Alg2, Alg7, Alg9, Alh, alien, ALiX, AlkB, Alms1a, Alp1, Alp12, alph, alpha-Catr, alpha-Est10, alpha-Est7, alpha-Est8, alpha-Man-Ia, alpha-Man-Ib, alpha-Man-IIb, alpha-PheRS,
alpha-Spec, alpha4GT1, alphaCOP, alphaKap4, alphaSnap, alphaTub84B, alphaTub84D, Alr, Als2, alt, Amacr, amn, Amph, AMPKalpha, amrt, Amun, amx, ana1, ana2, ana3, Ance, anchor, Ank, Ank2, Ankle2,
Ankrd49, anne, anox, Anp, Ant2, Antp, AnxB11, AnxB9, aop, aos, Aos1, AOX3, ap, AP-1-2beta, AP-1gamma, AP-1mu, AP-1sigma, AP-2alpha, AP-2mu, AP-2sigma, Apc, APC10, Apc2, APC4, ApepP,
aph-1, aPKC, Apl, app, APP-BP1, Aprt, Aps, apt, Apt1, Aptx, aralar1, Arc1, Arc2, Arc42, Archease, Arf1, Arf4, Arf6, ArfGAP1, ArfGAP3, Arfip, Arfrp1, Argk1, Argl, Arglu1,
Argp, ArgRS, ArgRS-m, ari-1, ari-2, Arl1, Arl2, Arl4, Arl5, Arl6IP1, Arl8, arm, armi, Arms, Arp1, Arp10, Arp2, Arp3, Arp5, Arp53D, Arp6, Arp8, Arpc1, Arpc2, Arpc3A,
Arpc3B, Arpc5, arr, Ars2, Art1, Art3, Art4, Art7, Art8, Arts, aru, Arv1, arx, Asap, Asator, Asciz, asf1, ash1, ash2, Ask1, asl, AsnRS, AsnRS-m, AsnS, asp,
Asph, ASPP, AspRS, AspRS-m, asrij, asRNA:CR17025, asRNA:CR32252, asRNA:CR42254, ast, asun, Asx, Atac1, Atac3, Atat, Ate1, Atet, Atf3, Atf6, Atg1, Atg10, Atg12, Atg13, Atg14, Atg16, Atg17,
Atg18a, Atg18b, Atg2, Atg3, Atg4a, Atg4b, Atg5, Atg6, Atg7, Atg8a, Atg9, ath, atl, atms, atos, Atox1, ATP6AP2, ATP7, ATP8A, Atpalpha, ATPCL, ATPsynB, ATPsynbeta, ATPsynC, ATPsynCF6,
ATPsynD, ATPsyndelta, ATPsynE, ATPsynF, ATPsynG, ATPsyngamma, ATPsynO, Atu, Atx-1, Atx2, Atxn7, aub, aurA, aurB, aus, aux, ave, Aven, awd, axed, Axn, Axs, Axud1, B4, B52,
bab2, babo, Bacc, baf, bai, Baldspot, ball, bam, Bap111, Bap170, Bap55, Bap60, BaraC, barc, barr, baz, bbc, bbg, BBS1, bbx, bc10, BCAS2, bchs, BckdhA, BCL7-like,
bcn92, Bcs1, bdg, Bdp1, bdwf, be, BEAF-32, beag, beat-IIb, bel, Bem46, ben, bero, Best1, Best2, Bet1, Bet3, Bet5, beta'COP, beta-Man, beta-PheRS, beta-Spec, beta3GalTII, beta4GalNAcTA, beta4GalNAcTB,
beta4GalT7, betaCOP, betaggt-I, betaGlu, betaTub97EF, Bgb, bgcn, BHD, Bhmt, bi, BI-1, bib, bic, BicD, Bicra, bif, BigH1, bigmax, Bin1, bin3, bip1, bisc, Bka, blanks, Blm,
Blos1, Blos2, Blos3, Blos4, blow, blp, blw, Bmcp, bmm, BNIP3, bnl, boca, bocks, BOD1, Boh1, Boh2, boi, bol, bon, bonsai, Boot, bora, BORCS5, BORCS6, BORCS7,
borr, botv, bou, bowl, BoYb, Br140, brat, Brca2, Brd7-9, Brd8, Bre1, Brf, brk, brm, Brms1, brn, Bro, Brr2, bru3, Bruce, brun, brv3, BRWD3, brwl, bs,
bsd, Bsg, bsh, bsk, BTBD9, BtbVII, btd, BthD, Btk, btn, Btnd, btz, Bub1, Bub3, BubR1, Buffy, bug, Bug22, BuGZ, Bulli, bun, bur, bves, bwa, Bx42,
by, bys, c(2)M, c(3)G, c11.1, c12.1, c12.2, C15, C1GalTA, C3G, ca, CaBP1, cact, cactin, cad, Cadps, Caf1-105, Caf1-180, Caf1-55, cag, CAH2, CAH3, CAHbeta, cal1, CalpA,
CalpB, CalpC, Calr, Cals, caly, Cam, CaMKI, CaMKII, Camp, cana, CanB, CanB2, Cand1, CAP, Cap-D2, Cap-D3, Cap-G, Cap-H2, Caper, Capr, caps, capt, capu, car, CASK,
casp, Cat, cathD, caup, cav, cbc, Cbl, CBP, Cbp20, Cbp80, Cbs, cbt, Ccdc114, CCDC53, Ccdc58, CCHa1, Cchl, CCKLR-17D3, Ccm3, Ccs, CCT1, CCT2, CCT3, CCT4, CCT5,
CCT6, CCT7, Ccz1, CD98hc, CDase, Cdc14, Cdc16, Cdc23, Cdc27, Cdc2rk, Cdc37, Cdc42, Cdc45, Cdc5, Cdc50, Cdc6, Cdc7, Cdep, CdGAPr, cdi, cDIP, Cdk1, Cdk12, Cdk2, CDK2AP1,
Cdk4, Cdk5alpha, Cdk7, Cdk8, Cdk9, cdm, Cds, CecB, CecC, Ced-12, ced-6, Cen, CenB1A, CenG1A, Cenp-C, Cep135, Cep164, Cep97, cer, Cerk, cert, cerv, Cf2, Cfp1, Cftr,
cg, CG10011, CG10026, CG10038, CG10041, CG10053, CG10055, CG10064, CG10068, CG10077, CG10098, CG10137, CG10139, CG10147, CG10151, CG10165, CG10171, CG10177, CG10185, CG10208, CG10214, CG10222, CG10237, CG1024, CG10254,
CG10257, CG10265, CG10274, CG10286, CG10307, CG10321, CG10324, CG10332, CG10333, CG10336, CG10338, CG10340, CG10343, CG10347, CG10353, CG10365, CG10366, CG10375, CG10376, CG10383, CG10395, CG10405, CG10413, CG10417, CG10418,
CG10428, CG10431, CG10433, CG10435, CG10444, CG10445, CG10462, CG10465, CG10466, CG10467, CG10470, CG10479, CG10492, CG10512, CG10516, CG10527, CG10543, CG10555, CG10561, CG10565, CG10576, CG10581, CG10584, CG10600, CG10602,
CG10616, CG10628, CG10631, CG10638, CG10660, CG10669, CG10674, CG10681, CG10731, CG10734, CG10737, CG1074, CG10747, CG10802, CG10803, CG10804, CG10809, CG10859, CG10866, CG10874, CG10898, CG1090, CG10903, CG10904, CG10907,
CG10914, CG10916, CG10927, CG10931, CG10934, CG10939, CG10948, CG10949, CG10958, CG10959, CG10973, CG10979, CG10984, CG11007, CG1103, CG11030, CG11035, CG1105, CG11050, CG11052, CG11076, CG11089, CG11095, CG11109, CG11110,
CG11122, CG11123, CG11125, CG11127, CG11134, CG11141, CG11149, CG11151, CG11158, CG1116, CG11164, CG11168, CG11170, CG11180, CG11200, CG11226, CG11247, CG11248, CG11257, CG11263, CG11267, CG11279, CG11300, CG11307, CG11309,
CG11333, CG11334, CG11342, CG11357, CG11362, CG11396, CG11398, CG11403, CG11413, CG11414, CG11417, CG1142, CG11436, CG11444, CG11454, CG11456, CG1146, CG11474, CG11504, CG11523, CG11537, CG11555, CG11560, CG11562, CG11563,
CG11583, CG11586, CG11590, CG11593, CG11596, CG11597, CG11601, CG11608, CG1161, CG11617, CG11629, CG11638, CG11658, CG11674, CG11679, CG11686, CG11693, CG11694, CG11695, CG11696, CG11698, CG11699, CG11703, CG11710, CG11714,
CG1172, CG11722, CG11723, CG11737, CG11756, CG11771, CG11777, CG11779, CG11786, CG11788, CG11791, CG11807, CG11808, CG11811, CG11825, CG11828, CG11839, CG11857, CG11858, CG11882, CG11883, CG11885, CG11902, CG11906, CG11920,
CG11927, CG11961, CG11964, CG11970, CG11975, CG11980, CG11983, CG11986, CG11999, CG12010, CG12012, CG12016, CG12024, CG12025, CG12054, CG12056, CG12057, CG12065, CG12081, CG12084, CG12091, CG12093, CG12096, CG12099, CG12104,
CG12106, CG12107, CG12112, CG12118, CG12121, CG12128, CG12129, CG12134, CG12155, CG12159, CG12170, CG12171, CG12182, CG12204, CG12213, CG12219, CG12224, CG12236, CG12237, CG12241, CG12253, CG12259, CG1227, CG12279, CG12290,
CG12299, CG12301, CG12316, CG12320, CG12321, CG12325, CG1233, CG12341, CG12343, CG1236, CG12374, CG12375, CG12379, CG12384, CG1239, CG12391, CG12395, CG12499, CG12520, CG12522, CG12531, CG12547, CG12560, CG12576, CG12608,
CG12643, CG1265, CG12659, CG12698, CG1271, CG12713, CG12728, CG1273, CG12744, CG12746, CG1275, CG12766, CG12768, CG12773, CG12783, CG12795, CG12811, CG12818, CG12822, CG12848, CG12851, CG12857, CG12863, CG12868, CG12877,
CG12883, CG12895, CG12896, CG12909, CG12920, CG12926, CG12929, CG12935, CG12942, CG12945, CG12948, CG12974, CG12991, CG13001, CG13002, CG13004, CG13005, CG13014, CG13016, CG13018, CG13029, CG13032, CG1307, CG13085, CG13086,
CG13088, CG1309, CG13096, CG13097, CG13117, CG13123, CG13124, CG13126, CG13138, CG13148, CG13151, CG1316, CG1317, CG13170, CG13175, CG13177, CG13185, CG13192, CG13197, CG13204, CG13215, CG13216, CG13220, CG13250, CG13252,
CG13284, CG13295, CG13306, CG13312, CG13315, CG13319, CG13321, CG13326, CG13334, CG13339, CG13344, CG13364, CG13365, CG13367, CG13369, CG13376, CG13384, CG13386, CG13390, CG13392, CG13398, CG13430, CG1344, CG13445, CG13454,
CG13484, CG13501, CG13510, CG13511, CG13516, CG13531, CG1354, CG13551, CG13560, CG13575, CG13585, CG13599, CG1360, CG13601, CG13603, CG13605, CG13609, CG13623, CG13625, CG13630, CG13631, CG13667, CG13671, CG13689, CG13690,
CG13692, CG13694, CG13698, CG1371, CG13742, CG13751, CG13760, CG13766, CG13771, CG13775, CG13784, CG13806, CG13807, CG13829, CG13850, CG13876, CG13887, CG13891, CG13893, CG13894, CG13895, CG13896, CG13901, CG13907, CG13912,
CG13919, CG13926, CG13937, CG13949, CG13955, CG13994, CG13996, CG14005, CG14036, CG14043, CG14053, CG14054, CG1407, CG14074, CG14079, CG14100, CG14102, CG14104, CG14135, CG1416, CG14174, CG14182, CG14183, CG14194, CG14210,
CG14212, CG14220, CG14221, CG14229, CG14230, CG14232, CG14244, CG14252, CG14253, CG14270, CG14285, CG14286, CG14312, CG14314, CG14322, CG14339, CG14341, CG14352, CG1440, CG14400, CG14401, CG14406, CG14408, CG14411, CG14414,
CG14435, CG14440, CG14441, CG14442, CG14451, CG14464, CG14478, CG14480, CG14483, CG14488, CG14502, CG14507, CG14543, CG14545, CG14561, CG14563, CG14610, CG14613, CG14618, CG14621, CG1463, CG14630, CG14641, CG14645, CG14646,
CG14647, CG14650, CG14657, CG14667, CG14671, CG1468, CG14683, CG14693, CG14696, CG14710, CG14711, CG14712, CG14715, CG14721, CG14722, CG14757, CG14764, CG14767, CG14770, CG14777, CG14795, CG14803, CG14805, CG14817, CG14818,
CG14829, CG14834, CG14855, CG1486, CG14860, CG14864, CG14879, CG14881, CG14882, CG14883, CG14903, CG14907, CG1492, CG14929, CG14947, CG14965, CG14966, CG14968, CG14969, CG14971, CG14985, CG14995, CG15011, CG15012, CG15014,
CG15019, CG15027, CG1503, CG15036, CG15083, CG15084, CG15098, CG15099, CG15107, CG15111, CG15117, CG15118, CG15120, CG1513, CG15141, CG15160, CG15208, CG15209, CG15210, CG15211, CG15213, CG1523, CG15237, CG15279, CG1529,
CG15306, CG15308, CG15312, CG15317, CG1532, CG15343, CG15347, CG15356, CG15358, CG15362, CG15375, CG15386, CG15387, CG15390, CG15399, CG15412, CG1542, CG15432, CG15435, CG15439, CG1544, CG15443, CG15445, CG15449, CG15456,
CG15484, CG15514, CG15525, CG15530, CG15531, CG15533, CG15535, CG15536, CG15544, CG15561, CG15601, CG15602, CG15611, CG15625, CG15628, CG15629, CG15653, CG15701, CG15706, CG1571, CG15715, CG15717, CG1572, CG15739, CG15742,
CG15743, CG15747, CG1575, CG15760, CG15771, CG1578, CG15812, CG15814, CG15818, CG1582, CG15861, CG15877, CG15879, CG15888, CG15891, CG15892, CG15908, CG15912, CG15914, CG15916, CG15922, CG15930, CG1598, CG1602, CG1603,
CG1620, CG1622, CG1628, CG1636, CG1637, CG1640, CG1647, CG1662, CG1663, CG1671, CG16717, CG16721, CG16736, CG16753, CG1677, CG16787, CG16790, CG16812, CG16863, CG16865, CG16868, CG16888, CG16890, CG16896, CG16903,
CG16935, CG16952, CG16953, CG16957, CG16965, CG16972, CG16974, CG16985, CG16989, CG17002, CG17019, CG1703, CG17059, CG17065, CG17068, CG17078, CG17107, CG17127, CG17129, CG17140, CG17141, CG17186, CG17187, CG17202, CG17207,
CG17219, CG17221, CG17230, CG17233, CG17249, CG17260, CG17266, CG17271, CG17272, CG17292, CG17294, CG17327, CG17328, CG17343, CG17359, CG1737, CG17375, CG1738, CG17385, CG17486, CG17490, CG17493, CG1750, CG17508, CG17528,
CG17544, CG17562, CG17568, CG17570, CG17574, CG17593, CG17597, CG17598, CG17600, CG17612, CG17625, CG1764, CG17646, CG17648, CG17652, CG17658, CG17660, CG17681, CG17683, CG17712, CG17715, CG17721, CG17734, CG17746, CG17754,
CG17760, CG17768, CG17776, CG17778, CG17801, CG17806, CG17807, CG17816, CG17834, CG17841, CG1785, CG17855, CG17883, CG1789, CG17896, CG1792, CG17959, CG17977, CG17982, CG17985, CG17996, CG18004, CG18011, CG18048, CG1806,
CG18081, CG1812, CG18135, CG18170, CG18178, CG18190, CG18213, CG1824, CG18249, CG18259, CG18262, CG18273, CG18278, CG18324, CG18336, CG18343, CG1840, CG18428, CG1847, CG18476, CG18508, CG18528, CG18536, CG18542, CG18547,
CG18549, CG18596, CG18622, CG18659, CG18661, CG18731, CG18749, CG18764, CG18766, CG18787, CG18789, CG18809, CG18810, CG18853, CG18858, CG18870, CG1888, CG1896, CG1902, CG1907, CG1910, CG1927, CG1943, CG1951, CG1965,
CG1983, CG1998, CG2003, CG2004, CG2006, CG2017, CG2021, CG2059, CG2061, CG2063, CG2076, CG2100, CG2116, CG2124, CG2126, CG2129, CG2147, CG2162, CG2182, CG2186, CG2200, CG2201, CG2202, CG2211, CG2217,
CG2218, CG2224, CG2225, CG2246, CG2247, CG2258, CG2260, CG2310, CG2321, CG2493, CG2519, CG2540, CG2604, CG2608, CG2611, CG2614, CG2617, CG2641, CG2656, CG2685, CG2691, CG2694, CG2698, CG2701, CG2712,
CG2747, CG2765, CG2767, CG2790, CG2794, CG2818, CG2852, CG2865, CG2875, CG2887, CG2889, CG2906, CG2909, CG2915, CG2921, CG2924, CG2926, CG2931, CG2938, CG2972, CG2991, CG2993, CG30001, CG30010, CG30015,
CG30016, CG30020, CG30026, CG30033, CG30059, CG3008, CG30089, CG3009, CG30091, CG30094, CG30095, CG30096, CG30100, CG30103, CG30105, CG30108, CG30109, CG30120, CG30122, CG30159, CG30161, CG30183, CG30184, CG30187, CG30195,
CG3021, CG30289, CG30291, CG30338, CG30344, CG30349, CG3036, CG30373, CG30379, CG3038, CG30380, CG30383, CG30389, CG30392, CG30394, CG3040, CG30414, CG30423, CG30427, CG3045, CG30467, CG30484, CG30491, CG30495, CG30496,
CG30503, CG3061, CG3065, CG3071, CG3085, CG31021, CG31038, CG3104, CG31041, CG31064, CG3107, CG31075, CG31076, CG31098, CG31109, CG31111, CG31122, CG31125, CG31126, CG31131, CG31139, CG31141, CG31142, CG31145, CG31156,
CG31174, CG31195, CG31211, CG31223, CG31224, CG31229, CG31230, CG31249, CG31251, CG31253, CG31278, CG31287, CG31301, CG31342, CG31344, CG31347, CG31360, CG31365, CG31368, CG31373, CG31381, CG31388, CG31431, CG31441, CG31454,
CG31457, CG31460, CG3149, CG31495, CG31510, CG31516, CG31522, CG31523, CG31542, CG31548, CG31549, CG31550, CG3156, CG31601, CG31612, CG31626, CG3163, CG31635, CG31636, CG31637, CG31638, CG31643, CG3165, CG31650, CG31673,
CG31674, CG31678, CG31683, CG31687, CG31688, CG31705, CG31710, CG31715, CG31717, CG31729, CG31743, CG31751, CG3176, CG31776, CG31777, CG31778, CG31789, CG31800, CG31810, CG31816, CG3184, CG31855, CG31886, CG31908, CG31915,
CG31917, CG31922, CG31937, CG31955, CG31957, CG31960, CG31974, CG3198, CG32017, CG32022, CG32024, CG32032, CG32061, CG32066, CG32069, CG32075, CG32091, CG32095, CG32099, CG32100, CG32104, CG32112, CG32115, CG32117, CG32147,
CG32163, CG32176, CG32195, CG32196, CG32202, CG32221, CG3223, CG3224, CG32243, CG3225, CG3226, CG32262, CG32263, CG32264, CG32267, CG32276, CG32278, CG32280, CG32281, CG32301, CG32313, CG32318, CG32344, CG32369, CG32407,
CG32409, CG32425, CG32428, CG32436, CG32440, CG32448, CG32452, CG32473, CG32483, CG32485, CG32486, CG32512, CG3253, CG32533, CG32536, CG32537, CG32544, CG32554, CG32573, CG32576, CG32579, CG32590, CG32625, CG32638, CG32640,
CG32641, CG32679, CG32687, CG32695, CG32706, CG32708, CG32756, CG32767, CG32772, CG32795, CG32808, CG32809, CG3281, CG32812, CG32813, CG32820, CG32832, CG32856, CG32857, CG32939, CG33017, CG3308, CG3309, CG33096, CG33099,
CG33107, CG33108, CG33111, CG33116, CG33144, CG33155, CG33158, CG33169, CG33170, CG33172, CG33177, CG33178, CG33181, CG33203, CG33217, CG33228, CG33229, CG33230, CG33257, CG33270, CG33303, CG33331, CG33332, CG3335, CG3337,
CG3342, CG33453, CG33460, CG33461, CG33463, CG33469, CG33474, CG33493, CG33502, CG33506, CG33514, CG33523, CG33557, CG3356, CG3358, CG33635, CG33672, CG33679, CG3368, CG33695, CG33703, CG33722, CG3376, CG33774, CG33777,
CG33791, CG33792, CG3386, CG33932, CG33964, CG33969, CG3397, CG33981, CG33986, CG33995, CG34002, CG34005, CG34008, CG34012, CG34015, CG3402, CG34021, CG34043, CG3407, CG3408, CG34112, CG34116, CG34117, CG34125, CG34126,
CG34130, CG34132, CG34133, CG34140, CG34149, CG34150, CG34159, CG34163, CG34164, CG34174, CG34179, CG34183, CG34194, CG34195, CG34199, CG3420, CG34200, CG34203, CG34210, CG34213, CG34214, CG34228, CG34229, CG34231, CG34242,
CG34244, CG34250, CG34263, CG34277, CG34279, CG34284, CG34288, CG34290, CG34293, CG34296, CG3430, CG34308, CG34310, CG34313, CG34315, CG34316, CG34323, CG3434, CG34348, CG34355, CG3436, CG3437, CG34376, CG34396, CG34404,
CG34408, CG34417, CG34423, CG34454, CG34458, CG34462, CG3448, CG3500, CG3505, CG3511, CG3520, CG3527, CG3529, CG3534, CG3548, CG3552, CG3556, CG3558, CG3566, CG3587, CG3589, CG3594, CG3603, CG3609, CG3618,
CG3626, CG3631, CG3632, CG3634, CG3635, CG3638, CG3651, CG3652, CG3655, CG3662, CG3663, CG3698, CG3700, CG3702, CG3704, CG3719, CG3726, CG3732, CG3735, CG3740, CG3744, CG3760, CG3764, CG3770, CG3776,
CG3777, CG3788, CG3792, CG3793, CG3803, CG3808, CG3815, CG3817, CG3829, CG3847, CG3857, CG3860, CG3862, CG3894, CG3902, CG3907, CG3909, CG3918, CG3919, CG3939, CG3961, CG40045, CG4022, CG4025, CG40298,
CG4036, CG4041, CG4042, CG40439, CG4045, CG4049, CG4069, CG4074, CG4080, CG4098, CG4101, CG4119, CG4186, CG4199, CG4210, CG42232, CG42238, CG42239, CG42240, CG42245, CG42258, CG42268, CG42271, CG4230, CG42304,
CG42306, CG42307, CG42327, CG42336, CG42340, CG42342, CG42353, CG42360, CG42361, CG42362, CG42363, CG42364, CG42365, CG42371, CG42372, CG42374, CG42375, CG42376, CG42379, CG4238, CG42380, CG42381, CG42382, CG4239, CG42391,
CG42394, CG42445, CG42455, CG42487, CG42488, CG4250, CG42518, CG42537, CG42542, CG42553, CG42554, CG42556, CG42557, CG42558, CG42564, CG42565, CG42566, CG42568, CG42588, CG4259, CG42615, CG42633, CG42637, CG42671, CG42674,
CG42676, CG42699, CG42709, CG42724, CG42748, CG4278, CG42788, CG4281, CG4282, CG4287, CG4291, CG4293, CG4294, CG4313, CG43155, CG4318, CG4332, CG43367, CG4338, CG43394, CG4360, CG4364, CG43658, CG43759, CG4390,
CG4404, CG4424, CG4440, CG4452, CG4455, CG4456, CG4476, CG44774, CG44838, CG4497, CG4502, CG4511, CG4537, CG4553, CG4558, CG4565, CG4572, CG4586, CG4592, CG4594, CG4596, CG4598, CG4610, CG4611, CG4612,
CG4615, CG4617, CG4619, CG4622, CG4630, CG4645, CG4646, CG4658, CG4676, CG4678, CG4679, CG4686, CG4707, CG4709, CG4730, CG4743, CG4751, CG4766, CG4768, CG4789, CG4806, CG4820, CG4822, CG4849, CG4853,
CG4854, CG4860, CG4866, CG4880, CG4884, CG4887, CG4896, CG4911, CG4927, CG4935, CG4942, CG4949, CG4951, CG4953, CG4957, CG4968, CG4970, CG4972, CG4975, CG4984, CG4995, CG5003, CG5004, CG5013, CG5021,
CG5026, CG5033, CG5039, CG5056, CG5065, CG5068, CG5080, CG5087, CG5098, CG5104, CG5112, CG5114, CG5116, CG5126, CG5131, CG5139, CG5149, CG5167, CG5174, CG5180, CG5188, CG5191, CG5196, CG5199, CG5214,
CG5235, CG5245, CG5250, CG5262, CG5273, CG5276, CG5281, CG5290, CG5292, CG5339, CG5346, CG5355, CG5359, CG5377, CG5381, CG5382, CG5390, CG5412, CG5439, CG5445, CG5446, CG5447, CG5455, CG5478, CG5498,
CG5500, CG5504, CG5510, CG5515, CG5516, CG5521, CG5532, CG5535, CG5541, CG5543, CG5550, CG5554, CG5555, CG5567, CG5568, CG5569, CG5577, CG5592, CG5611, CG5641, CG5645, CG5653, CG5674, CG5676, CG5704,
CG5708, CG5715, CG5721, CG5726, CG5727, CG5731, CG5742, CG5746, CG5757, CG5767, CG5776, CG5787, CG5793, CG5800, CG5805, CG5808, CG5810, CG5815, CG5823, CG5828, CG5846, CG5853, CG5854, CG5861, CG5880,
CG5885, CG5886, CG5888, CG5902, CG5916, CG5934, CG5938, CG5946, CG5953, CG5958, CG5961, CG5973, CG5986, CG5989, CG6000, CG6005, CG6006, CG6013, CG6015, CG6023, CG6028, CG6044, CG6051, CG6066, CG6073,
CG6083, CG6094, CG6126, CG6136, CG6144, CG6153, CG6163, CG6171, CG6178, CG6179, CG6180, CG6191, CG6195, CG6204, CG6236, CG6244, CG6254, CG6271, CG6276, CG6282, CG6287, CG6293, CG6294, CG6299, CG6321,
CG6340, CG6345, CG6409, CG6418, CG6420, CG6421, CG6424, CG6425, CG6426, CG6428, CG6454, CG6470, CG6497, CG6511, CG6550, CG6565, CG6567, CG6574, CG6583, CG6607, CG6610, CG6621, CG6650, CG6654, CG6656,
CG6659, CG6664, CG6665, CG6674, CG6678, CG6683, CG6685, CG6686, CG6689, CG6693, CG6695, CG6700, CG6707, CG6709, CG6712, CG6724, CG6729, CG6766, CG6769, CG6770, CG6785, CG6788, CG6791, CG6805, CG6813,
CG6833, CG6843, CG6845, CG6878, CG6885, CG6891, CG6923, CG6928, CG6937, CG6951, CG6959, CG6961, CG6962, CG6966, CG6983, CG6984, CG6985, CG6999, CG7006, CG7011, CG7029, CG7044, CG7049, CG7065, CG7071,
CG7083, CG7099, CG7101, CG7110, CG7115, CG7130, CG7133, CG7137, CG7139, CG7148, CG7149, CG7156, CG7166, CG7168, CG7182, CG7183, CG7208, CG7215, CG7218, CG7220, CG7222, CG7236, CG7239, CG7246, CG7272,
CG7275, CG7276, CG7289, CG7322, CG7326, CG7328, CG7332, CG7341, CG7367, CG7369, CG7370, CG7376, CG7379, CG7382, CG7386, CG7394, CG7407, CG7420, CG7430, CG7453, CG7460, CG7483, CG7484, CG7488, CG7492,
CG7506, CG7509, CG7518, CG7523, CG7530, CG7536, CG7544, CG7546, CG7550, CG7556, CG7564, CG7565, CG7582, CG7600, CG7601, CG7611, CG7627, CG7632, CG7639, CG7646, CG7650, CG7655, CG7656, CG7668, CG7685,
CG7692, CG7694, CG7702, CG7706, CG7728, CG7730, CG7739, CG7741, CG7744, CG7745, CG7747, CG7755, CG7766, CG7772, CG7785, CG7789, CG7791, CG7798, CG7800, CG7806, CG7810, CG7824, CG7840, CG7841, CG7849,
CG7857, CG7872, CG7878, CG7879, CG7889, CG7903, CG7906, CG7914, CG7920, CG7943, CG7945, CG7950, CG7963, CG7966, CG7970, CG7974, CG7985, CG7987, CG7988, CG7997, CG8003, CG8004, CG8006, CG8010, CG8026,
CG8031, CG8032, CG8034, CG8042, CG8043, CG8046, CG8060, CG8064, CG8066, CG8067, CG8079, CG8089, CG8093, CG8097, CG8128, CG8132, CG8135, CG8142, CG8149, CG8155, CG8159, CG8173, CG8176, CG8187, CG8188,
CG8195, CG8202, CG8204, CG8206, CG8209, CG8230, CG8237, CG8243, CG8272, CG8281, CG8289, CG8298, CG8300, CG8306, CG8312, CG8314, CG8319, CG8320, CG8321, CG8323, CG8326, CG8360, CG8366, CG8369, CG8372,
CG8379, CG8388, CG8389, CG8399, CG8401, CG8405, CG8414, CG8441, CG8460, CG8461, CG8468, CG8475, CG8478, CG8490, CG8500, CG8507, CG8516, CG8520, CG8526, CG8531, CG8545, CG8569, CG8578, CG8611, CG8613,
CG8620, CG8635, CG8642, CG8661, CG8668, CG8671, CG8675, CG8677, CG8679, CG8726, CG8728, CG8765, CG8768, CG8774, CG8777, CG8778, CG8788, CG8814, CG8818, CG8833, CG8834, CG8839, CG8841, CG8858, CG8860,
CG8861, CG8891, CG8892, CG8915, CG8924, CG8927, CG8929, CG8939, CG8944, CG8950, CG8993, CG9003, CG9004, CG9008, CG9018, CG9030, CG9044, CG9062, CG9067, CG9068, CG9084, CG9107, CG9114, CG9117, CG9132,
CG9135, CG9147, CG9150, CG9154, CG9166, CG9171, CG9175, CG9184, CG9205, CG9215, CG9231, CG9240, CG9257, CG9281, CG9286, CG9288, CG9289, CG9300, CG9302, CG9304, CG9328, CG9330, CG9331, CG9344, CG9346,
CG9356, CG9386, CG9391, CG9393, CG9396, CG9399, CG9406, CG9410, CG9426, CG9427, CG9436, CG9467, CG9471, CG9485, CG9515, CG9536, CG9541, CG9547, CG9577, CG9578, CG9581, CG9586, CG9588, CG9590, CG9609,
CG9628, CG9630, CG9636, CG9641, CG9643, CG9646, CG9662, CG9663, CG9667, CG9674, CG9705, CG9706, CG9727, CG9737, CG9743, CG9752, CG9775, CG9776, CG9784, CG9795, CG9799, CG9801, CG9813, CG9837, CG9839,
CG9849, CG9853, CG9855, CG9875, CG9890, CG9902, CG9915, CG9917, CG9919, CG9921, CG9922, CG9932, CG9933, CG9945, CG9948, CG9951, CG9953, CG9961, CG9967, CG9986, CG9988, CG9992, cGlr2, Charon, chas,
chb, Chc, Chchd2, Chchd3, Chd1, Chd64, CheA29a, cher, CHES-1-like, Chi, chic, chif, chinmo, chk, CHKov1, ChLD3, chm, Chmp1, CHMP2B, chn, CHOp24, Chrac-14, Chrac-16, chrb, Chro,
ChT, Cht11, Cht8, ci, CIA30, Ciao1, CIAPIN1, cib, cic, cid, cin, cindr, Cip4, Cirl, Cisd2, Ciz1, ck, Cka, CkIalpha, CkIIalpha-i1, CkIIalpha-i3, CkIIbeta, ckn, Cks30A, Cks85A,
cl, Clamp, Clbn, Clc, ClC-b, ClC-c, Clic, CLIP-190, Cln7, Clp, ClpP, ClpX, CLS, clu, cm, cmet, Cmpk, Cmtr1, cn, Cnb, CNBP, Cnep1r2, cni, cnir, cnn,
cno, Cnot4, CNPYb, Cnx99A, Coa7, Coa8, Cog1, Cog2, Cog3, Cog4, Cog6, Cog7, coil, cold, colt, comm, comm3, comt, Cont, conu, conv, Coop, Coprox, Coq2, Coq3,
Coq4, Coq6, Coq7, Coq8, Coq9, cora, CoRest, corn, coro, corolla, cort, Cortactin, corto, cos, Cox10, Cox11, Cox17, COX4, COX4L, COX5A, COX5B, COX6B, COX7A, COX7AL, COX7AL2,
COX7B, COX7C, COX8, Cp110, Cp190, cpa, cpb, Cpes, Cpr, Cpr47Ea, Cpr47Ee, Cpr49Ab, Cpr60D, Cpr65Ec, Cpsf100, Cpsf160, Cpsf6, Cpsf73, CPT2, CR10102, CR14117, CR15345, CR30374, CR30409, CR31054,
CR31292, CR31953, CR31958, CR33221, CR40282, Crag, CRAT, crb, crc, CrebA, CrebB, CREG, CRIF, crim, crm, CRMP, crn, croc, crok, crol, CROT, crp, crq, Crz, Cse1,
Csk, Csl4, CSN1b, CSN3, CSN4, CSN5, CSN6, CSN7, CSN8, Csp, CstF50, CstF64, csul, csw, ct, cta, CtBP, CTCF, Ctf4, Cth, CtIP, Ctl2, ctp, Ctr1A, Ctr9,
CtsB, CtsF, CtsK1, CtsL1, CtsL4, Ctu1, Ctu2, cu, cue, cuff, Cul1, Cul2, Cul3, Cul4, Cul5, Cul6, cup, cutlet, cv, Cwc25, cwo, cyc, CycA, CycB, CycB3,
CycC, CycD, CycE, CycG, CycH, CycK, CycT, CycY, Cyfip, Cyp1, cyp33, Cyp40, Cyp4d14, Cyp4e2, Cyp6a17, Cyp6a20, Cyp6a22, Cyp6a9, Cyp6d4, Cyp6v1, Cyp9f2, cype, Cypl, Cys, CysRS,
CysRS-m, cyst, Cyt-b5, Cyt-c1, D, D12, D19A, D2hgdh, d4, da, DAAM, Daao1, Dab, dac, Dad, Dad1, daed, dah, dally, dao, dap, Dap160, dare, Dark, daw,
Daxx, Dbct, dbe, dbo, Dbp21E2, Dbp45A, dbr, DCAF12, Dci, dco, Dcp-1, DCP1, DCP2, Dcps, Dcr-1, Dcr-2, DCTN1-p150, DCTN2-p50, DCTN3-p24, DCTN4-p62, DCTN5-p25, DCTN6-p27, Dd, Ddrgk1, Ddx1,
Ddx56, Deaf1, Debcl, DEF8, defl, Dek, del, Delta, deltaCOP, Den1, DENR, Der-1, Der-2, Dera, Desat1, Det, Df31, Dfd, Dg, Dgat2, Dgkepsilon, dgo, Dgp-1, dgrn, dgt1,
dgt2, dgt3, dgt4, dgt6, Dh44, Dhc36C, Dhc64C, dhd, Dhdds, Dhfr, Dhod, DhpD, Dhpr, Dhps, Dhrs4, Dhx15, dia, Diap1, Diap2, Dic1, didum, Diedel, Dif, dikar, Dim1,
Dip-B, Dip-C, DIP1, DIP2, Dis3, Dis3l2, disco, disp, dj-1beta, dl, Dlc90F, dlg1, Dlg5, Dlic, Dlip1, Dlip2, Dlip3, Dlish, Dll, dlp, dlt, DMAP1, dmGlut, dmpd, dmrt93B,
dmrt99B, dmt, Dmtn, DnaJ-1, DnaJ-60, DnaJ-H, DNAlig1, DNAlig4, dnd, dnk, dnt, Dnz1, Doa, dob, Doc1, Doc2, Doc3, dock, dod, Dok, dom, dome, dop, dor, dos,
Dp, Dp1, dpa, DPCoAC, Dph1, Dph2, Dph3, Dph4, Dph5, Dpit47, Dpm1, Dpm2, Dpm3, dpp, DppIII, dpr14, dpr18, dpr19, dpr8, Dpy-30L1, Dr, Drak, Drat, dre4, Dredd,
Dref, Drep2, Drep4, Drgx, Drice, drk, drl, drm, Droj2, Dronc, drongo, drosha, Drp1, drpr, Drsl1, Drsl6, Dscam1, dsd, dsh, Dso2, Dsor1, Dsp1, dsx, Dtd, dtn,
Dtwd2, Duba, DUBAI, dup, Dus2, Dus3, Dus4, dUTPase, dve, dwg, dx, Dyb, Dyrk2, Dyrk3, Dys, Dysb, E(bx), E(Pc), e(r), E(spl)m3-HLH, E(spl)mbeta-HLH, E(var)3-9, e(y)2, e(y)2b, e(y)3,
E(z), E23, E2f1, E2f2, E5, ea, Eaf, Eaf6, ear, eas, east, eater, Eato, Eb1, ebd1, ebd2, ebi, ec, eca, ecd, eco, EcR, ECSIT, ed, Edc3,
Edem1, Edem2, EDTP, eEF1alpha2, eEF1beta, eEF1delta, eEF1gamma, eEF2, eEFSec, Efa6, eff, Efr, Egfr, egg, egh, egl, Eglp1, Egm, egr, Ehbp1, eIF1, eIF1A, eIF2A, eIF2alpha, eIF2Balpha
